The rTHF cycle and reverse gcv pathway established in E
Assimilation of formic acid and CO2 by engineered Escherichia coli equipped with reconstructed one-carbon assimilation pathways. Junho Bang, et al. Proc Natl Acad Sci U S A. 2018 Oct 2;115(40):E9271-E9279. PMC6176599, F1

The rTHF cycle and reverse gcv pathway established in E. coli. Red arrows indicate heterologous pathways, black arrows indicate native pathways, and blue arrows indicate overexpressed native pathways. The red Xs indicate genes knocked out. Carbon-labeling patterns in glycine, serine, and pyruvate based on FA and CO2 carbons are indicated. Blue- and orange-colored carbons originated from FA and CO2, respectively. Numbers in each carbon represent the carbon number in each compound. Recombinant plasmids designed and used in this study are also shown.
